Evi5: innate immunity interactions
Curated in InnateDB. Organism: Mus musculus.

- Tal1 interacts with Evi5 (physical association; Evi5 dna). chromatin immunoprecipitation assay, hematopoietic progenitor cell, hematopoietic cell line, PMID 19346495